pseudouridylate synthase
Rhea reaction RHEA:18337

Enzyme classification: EC 4.2.1.70, pseudouridylate synthase
Equation: D-ribose 5-phosphate + uracil = psi-UMP + H2O
Participants:
- D-ribose 5-phosphate [D-ribofuranose 5-phosphate(2−)]: CHEBI:78346; formula C5H9O8P, charge -2; SMILES O=P([O-])([O-])OC[C@H]1OC(O)[C@H](O)[C@@H]1O
- uracil: CHEBI:17568; formula C4H4N2O2, charge 0; SMILES O=c1cc[nH]c(=O)[nH]1
- psi-UMP [pseudouridine 5'-phosphate(2−)]: CHEBI:58380; formula C9H11N2O9P, charge -2; SMILES O=c1[nH]cc([C@@H]2O[C@H](COP(=O)([O-])[O-])[C@@H](O)[C@H]2O)c(=O)[nH]1
- H2O [water]: CHEBI:15377; formula H2O, charge 0; SMILES O
Reaction SMILES (left to right): O=P([O-])([O-])OC[C@H]1OC(O)[C@H](O)[C@@H]1O.O=C1C=CNC(=O)N1>>O=C1NC=C([C@@H]2O[C@H](COP(=O)([O-])[O-])[C@@H](O)[C@H]2O)C(=O)N1.[H]O[H]
Status: approved, chemically balanced.
Gene Ontology function: GO:0004730 pseudouridylate synthase activity
Cross-references: KEGG R01055; EcoCyc RXN0-5398; MetaCyc RXN0-5398

Enzymes curated in Swiss-Prot (59 proteins, 57 organisms):
- Arabidopsis thaliana (Mouse-ear cress): PUMY, Pseudouridine-5'-phosphate glycosidase (Q84K35; physiological direction right-to-left; experimental; PMID:31907295)
- Escherichia coli (strain K12): psuG, Pseudouridine-5'-phosphate glycosidase (P33025; experimental; PMID:18591240, PMID:23066817)
- Thermotoga maritima (strain ATCC 43589 / DSM 3109 / JCM 10099 / NBRC 100826 / MSB8): psuG, Pseudouridine-5'-phosphate glycosidase (Q9X1H5; experimental; PMID:18591240)
- Acholeplasma laidlawii (strain PG-8A): psuG, Pseudouridine-5'-phosphate glycosidase (A9NGD7; by sequence model)
- Alkaliphilus metalliredigens (strain QYMF): psuG, Pseudouridine-5'-phosphate glycosidase (A6TL60; by sequence model)
- Anaeromyxobacter dehalogenans (strain ATCC BAA-258 / DSM 21875 / 2CP-1): psuG, Pseudouridine-5'-phosphate glycosidase (B8JB61; by sequence model)
- Brachyspira hyodysenteriae (strain ATCC 49526 / WA1): psuG, Pseudouridine-5'-phosphate glycosidase (C0QZV6; by sequence model)
- Brevibacillus brevis (strain 47 / JCM 6285 / NBRC 100599): psuG, Pseudouridine-5'-phosphate glycosidase (C0ZIY1; by sequence model)
- Caldanaerobacter subterraneus subsp. tengcongensis (strain DSM 15242 / JCM 11007 / NBRC 100824 / MB4) (Thermoanaerobacter tengcongensis): psuG, Pseudouridine-5'-phosphate glycosidase (Q8RCT3; by sequence model)
- Chloroflexus aurantiacus (strain ATCC 29364 / DSM 637 / Y-400-fl): psuG, Pseudouridine-5'-phosphate glycosidase (B9LGZ1; by sequence model)
- Clostridium botulinum (strain Langeland / NCTC 10281 / Type F): psuG, Pseudouridine-5'-phosphate glycosidase (A7GCK7; by sequence model)
- Coprothermobacter proteolyticus (strain ATCC 35245 / DSM 5265 / OCM 4 / BT): psuG, Pseudouridine-5'-phosphate glycosidase (B5Y6G9; by sequence model)
- Corynebacterium aurimucosum (strain ATCC 700975 / DSM 44827 / CIP 107346 / CN-1) (Corynebacterium nigricans): psuG, Pseudouridine-5'-phosphate glycosidase (B3GW58; by sequence model)
- Cupriavidus pinatubonensis (strain JMP 134 / LMG 1197) (Cupriavidus necator (strain JMP 134)): psuG, Pseudouridine-5'-phosphate glycosidase (Q46PS3; by sequence model)
- Deinococcus radiodurans (strain ATCC 13939 / DSM 20539 / JCM 16871 / CCUG 27074 / LMG 4051 / NBRC 15346 / NCIMB 9279 / VKM B-1422 / R1): psuG, Pseudouridine-5'-phosphate glycosidase (Q9RS16; by sequence model)
- Dickeya chrysanthemi (strain Ech1591) (Dickeya zeae (strain Ech1591)): psuG, Pseudouridine-5'-phosphate glycosidase (C6CFY1; by sequence model)
- Dickeya dadantii (strain 3937) (Erwinia chrysanthemi (strain 3937)): indA, Pseudouridine-5'-phosphate glycosidase (Q9L393; by sequence model)
- Dinoroseobacter shibae (strain DSM 16493 / NCIMB 14021 / DFL 12): psuG, Pseudouridine-5'-phosphate glycosidase (A8LQI0; by sequence model)
- Fervidobacterium nodosum (strain ATCC 35602 / DSM 5306 / Rt17-B1): psuG, Pseudouridine-5'-phosphate glycosidase (A7HMA1; by sequence model)
- Frankia alni (strain DSM 45986 / CECT 9034 / ACN14a): psuG, Pseudouridine-5'-phosphate glycosidase (Q0RBB8; by sequence model)
- Gemmatimonas aurantiaca (strain DSM 14586 / JCM 11422 / NBRC 100505 / T-27): psuG, Pseudouridine-5'-phosphate glycosidase (C1AA54; by sequence model)
- Geobacillus kaustophilus (strain HTA426): psuG, Pseudouridine-5'-phosphate glycosidase (Q5L078; by sequence model)
- Glaesserella parasuis serovar 5 (strain SH0165) (Haemophilus parasuis): psuG, Pseudouridine-5'-phosphate glycosidase (B8F668; by sequence model)
- Hahella chejuensis (strain KCTC 2396): psuG, Pseudouridine-5'-phosphate glycosidase (Q2SM69; by sequence model)
- Herpetosiphon aurantiacus (strain ATCC 23779 / DSM 785 / 114-95): psuG, Pseudouridine-5'-phosphate glycosidase (A9B4S4; by sequence model)
- Jannaschia sp. (strain CCS1): psuG, Pseudouridine-5'-phosphate glycosidase (Q28PY7; by sequence model)
- Kosmotoga olearia (strain ATCC BAA-1733 / DSM 21960 / TBF 19.5.1): psuG, Pseudouridine-5'-phosphate glycosidase (C5CDZ1; by sequence model)
- Legionella pneumophila subsp. pneumophila (strain Philadelphia 1 / ATCC 33152 / DSM 7513): psuG, Pseudouridine-5'-phosphate glycosidase (Q5ZU79; by sequence model)
- Lysinibacillus sphaericus (strain C3-41): psuG, Pseudouridine-5'-phosphate glycosidase (B1HV79; by sequence model)
- Mesorhizobium japonicum (strain LMG 29417 / CECT 9101 / MAFF 303099) (Mesorhizobium loti (strain MAFF 303099)): psuG, Pseudouridine-5'-phosphate glycosidase (Q98NQ8; by sequence model)
- Methylobacterium nodulans (strain LMG 21967 / CNCM I-2342 / ORS 2060): psuG, Pseudouridine-5'-phosphate glycosidase (B8II14; by sequence model)
- Mycoplasmopsis agalactiae (strain NCTC 10123 / CIP 59.7 / PG2) (Mycoplasma agalactiae): psuG, Pseudouridine-5'-phosphate glycosidase (A5IXG3; by sequence model)
- Myxococcus xanthus (strain DK1622): psuG, Pseudouridine-5'-phosphate glycosidase (Q1D739; by sequence model)
- Nocardioides sp. (strain ATCC BAA-499 / JS614): psuG, Pseudouridine-5'-phosphate glycosidase (A1SQN1; by sequence model)
- Paracoccus denitrificans (strain Pd 1222): psuG, Pseudouridine-5'-phosphate glycosidase (A1B316; by sequence model)
- Petrotoga mobilis (strain DSM 10674 / SJ95): psuG, Pseudouridine-5'-phosphate glycosidase (A9BJN0; by sequence model)
- Photorhabdus laumondii subsp. laumondii (strain DSM 15139 / CIP 105565 / TT01) (Photorhabdus luminescens subsp. laumondii): psuG2, Pseudouridine-5'-phosphate glycosidase 2 (Q7MZE1; by sequence model); psuG1, Pseudouridine-5'-phosphate glycosidase 1 (Q7N4X5; by sequence model)
- Pseudothermotoga lettingae (strain ATCC BAA-301 / DSM 14385 / NBRC 107922 / TMO) (Thermotoga lettingae): psuG, Pseudouridine-5'-phosphate glycosidase (A8F8N4; by sequence model)
- Rhizobium johnstonii (strain DSM 114642 / LMG 32736 / 3841) (Rhizobium leguminosarum bv. viciae): psuG2, Pseudouridine-5'-phosphate glycosidase 2 (Q1M4T3; by sequence model); psuG1, Pseudouridine-5'-phosphate glycosidase 1 (Q1MFZ6; by sequence model)
- Rhodospirillum centenum (strain ATCC 51521 / SW): psuG, Pseudouridine-5'-phosphate glycosidase (B6IRJ4; by sequence model)
- Roseiflexus sp. (strain RS-1): psuG, Pseudouridine-5'-phosphate glycosidase (A5UT22; by sequence model)
- Roseobacter denitrificans (strain ATCC 33942 / OCh 114) (Erythrobacter sp. (strain OCh 114)) (Roseobacter denitrificans): psuG, Pseudouridine-5'-phosphate glycosidase (Q165S4; by sequence model)
- Rubrobacter xylanophilus (strain DSM 9941 / JCM 11954 / NBRC 16129 / PRD-1): psuG, Pseudouridine-5'-phosphate glycosidase (Q1AYR4; by sequence model)
- Saccharopolyspora erythraea (strain ATCC 11635 / DSM 40517 / JCM 4748 / NBRC 13426 / NCIMB 8594 / NRRL 2338): psuG, Pseudouridine-5'-phosphate glycosidase (A4F929; by sequence model)
- Salinispora tropica (strain ATCC BAA-916 / DSM 44818 / JCM 13857 / NBRC 105044 / CNB-440): psuG, Pseudouridine-5'-phosphate glycosidase (A4X4Y7; by sequence model)
- Schizosaccharomyces pombe (strain 972 / ATCC 24843) (Fission yeast): SPBC1861.05, Pseudouridine-metabolizing bifunctional protein C1861.05 (Q9USY1; by similarity)
- Serratia proteamaculans (strain 568): psuG, Pseudouridine-5'-phosphate glycosidase (A8GCG3; by sequence model)
- Solibacter usitatus (strain Ellin6076): psuG, Pseudouridine-5'-phosphate glycosidase (Q01RY8; by sequence model)
- Sorangium cellulosum (strain So ce56) (Polyangium cellulosum (strain So ce56)): psuG, Pseudouridine-5'-phosphate glycosidase (A9GT78; by sequence model)
- Staphylococcus aureus (strain MW2): psuG, Pseudouridine-5'-phosphate glycosidase (Q8NYD0; by sequence model)
- Streptomyces griseus subsp. griseus (strain JCM 4626 / CBS 651.72 / NBRC 13350 / KCC S-0626 / ISP 5235): psuG, Pseudouridine-5'-phosphate glycosidase (B1W0X1; by sequence model)
- Symbiobacterium thermophilum (strain DSM 24528 / JCM 14929 / IAM 14863 / T): psuG, Pseudouridine-5'-phosphate glycosidase (Q67N11; by sequence model)
- Thermosipho africanus (strain TCF52B): psuG, Pseudouridine-5'-phosphate glycosidase (B7ID34; by sequence model)
- Thermotoga neapolitana (strain ATCC 49049 / DSM 4359 / NBRC 107923 / NS-E): psuG, Pseudouridine-5'-phosphate glycosidase (B9K8C2; by sequence model)
- Thermotoga petrophila (strain ATCC BAA-488 / DSM 13995 / JCM 10881 / RKU-1): psuG, Pseudouridine-5'-phosphate glycosidase (A5IMC0; by sequence model)
- Thermotoga sp. (strain RQ2): psuG, Pseudouridine-5'-phosphate glycosidase (B1LBK3; by sequence model)
- Thermus thermophilus (strain ATCC BAA-163 / DSM 7039 / HB27): psuG, Pseudouridine-5'-phosphate glycosidase (Q72JF9; by sequence model)

Literature: PMID:4569284, PMID:18591240, PMID:23066817
